Curated chemical-gene interactions, Comparative Toxicogenomics Database
Organism: Sus scrofa

Effects on cell and tissue processes:
- [Bungarotoxins affects metabolic process] which results in increased abundance of the compound, in Serum (PMID 34343594)

Compound: N-methyl-2-pyridone-5-carboxamide (MeSH C525085)
